Organism: Homo sapiens
Source: UniProt tissue, tissue

Members (8):
- CSF3R, CYP4F3, ELANE, INCA1, ING5, MYDGF, STMN1, TSC22D3

Category: Bone marrow cells